# SCO5403 regulon

Organism: Streptomyces coelicolor A3(2)
Source: Abasy Atlas

Activated targets (9):
- SCO6282, 3-oxoacyl-[acyl-carrier protein] reductase: weak evidence
- SCO6280, regulatory protein: weak evidence
- actIII (SCO5086), ketoacyl reductase: weak evidence
- SCO6284, decarboxylase: weak evidence
- SCO5477, oligopeptide-binding lipoprotein: weak evidence
- SCO5080, hydrolase: weak evidence
- SCO6278, integral membrane transport protein: weak evidence
- SCO0199, alcohol dehydrogenase: weak evidence
- actII-4 (SCO5085), actinorhodin cluster activator protein: weak evidence

Repressed targets (3):
- SCO3727, stress response protein: weak evidence
- purE (SCO3059), phosphoribosylaminoimidazole carboxylase catalytic subunit PurE: weak evidence
- guaB (SCO4770), inosine 5' monophosphate dehydrogenase: weak evidence
